MNXR192945: oxazoline dehydrogenase

Reaction: prepatellamide A containing thiazoline residues (MNXM1132216) + 2 O2 (MNXM735438) = prepatellamide A containing thiazole residues (MNXM1132217) + 2 H2O2 (MNXM732620)
Mass and charge balanced.
EC numbers: 1.3.3.16 (oxazoline dehydrogenase)

The same reaction in each source database:
- MetaCyc RXN-21192: prepatellamide A containing thiazoline residues + 2 dioxygen => prepatellamide A containing thiazole residues + 2 hydrogen peroxide
